# discs, large-associated protein 1
KEGG ortholog K15008
Symbol: DLGAP1, GKAP

## Pathways
* Glutamatergic synapse (map04724)

## Functional classification
* KEGG Orthology (KO) > Brite Hierarchies > Protein families: genetic information processing > Chromosome and associated proteins
* Chromosome and associated proteins > Eukaryotic type > Centrosome formation proteins > Other centrosome associated proteins

## Genes in model organisms
* Homo sapiens (human): DLGAP1
* Mus musculus (house mouse): Dlgap1
* Rattus norvegicus (rat): Dlgap1
* Danio rerio (zebrafish): dlgap1a, dlgap1b

## References
* Satoh K et al. DAP-1, a novel protein that interacts with the guanylate kinase-like domains of hDLG and PSD-95. Genes Cells 2:415-24 (1997) PMID:9286858
* Yamada Y et al. Activation of channel activity of the NMDA receptor-PSD-95 complex by guanylate kinase-associated protein (GKAP). FEBS Lett 458:295-8 (1999) doi:10.1016/S0014-5793(99)01171-0
* Manneville JB et al. Dlg1 binds GKAP to control dynein association with microtubules, centrosome positioning, and cell polarity. J Cell Biol 191:585-98 (2010) doi:10.1083/jcb.201002151
